Curated chemical-gene interactions, Comparative Toxicogenomics Database
Organism: Mus musculus

Interactions in context:
- LEPR affects the abundance of the compound (PMID 20567778)
- the compound inhibits the reaction [SLC22A3 protein results in increased uptake of Tetraethylammonium] (PMID 10966924)

Effects on cell and tissue processes:
- the compound results in decreased cell population proliferation, in Corpus Striatum, Neurons, Cells, Cultured (PMID 22249857)
- [triptolide affects regulation of metabolic process] which results in decreased abundance of the compound, in Liver (PMID 32835833)

Compound: N(1)-methylnicotinamide (MeSH C024058)
